Text mining of the figure suggests these Homo sapiens genes: MYC, SLC20A2, CDCA7L

Caption: A model of the interference of GA signaling with signaling and fungal colonization. I, An signaling molecule (possibly a Myc factor) induces SbtM1, Vpy1, RAM1, RAM2, GA3ox, GA20ox, and GA2ox through in the common symbiosis pathway. II, The up-regulated enzymes of GA biosynthesis and metabolism alter the GA concentration. Active GA concentration increases in the whole root, and GA accumulation enhances GA signaling. III, GA signaling promotes or maintains the expression of arbuscular mycorrhiza-induced genes (such as SbtM1), resulting in the promotion of hyphal branching. IV, GA signaling also inhibits the expression of RAM1 and RAM2, resulting in the inhibition of hyphal entry into the host root. V, Arbuscule formation requires SbtM1, Vpy1, and RAM2 expression; therefore, it is affected both positively and negatively by GA signaling.
Paper: Gibberellins Interfere with Symbiosis Signaling and Gene Expression and Alter Colonization by Arbuscular Mycorrhizal Fungi in Lotus japonicus. Naoya Takeda, et al. Plant Physiol. 2015 Feb;167(2):545-557. PMC4326748, F5
Pathway figure: A model of the interference of GA signaling with  signaling and  fungal colonization
